EC 1.11.1.6: catalase (BRENDA) (part 6 of 14)
Reaction: 2 H2O2

KM:
- Michaelis-Menten kinetics, overview; Paracoccus denitrificans [Hilbers 2013]
- kinetic modeling, overview; Bos taurus [Cantemir 2013]
- stopped-flow kinetics, 25°C, pH 7.0; Escherichia coli [Varnado 2004]
- 0.025 mM for H2O2; Neurospora crassa [Jacob 1979a]
- 0.048 mM for o-Dianisidine (peroxidase activity, pH 4.5, 30°C); Mycobacterium sp. [Ro 2003]
- 0.0847 mM for H2O2 (in 50 mM potassium phosphate buffer (pH 7.0)); Pteris vittata [Kertulis-Tartar 2009]
- 0.0867 mM for H2O2 (in 50 mM potassium phosphate buffer (pH 7.0)); Pteris ensiformis [Kertulis-Tartar 2009]
- 0.14 mM for H2O2 (peroxidase activity); Halobacterium salinarum [Brown-Petersen 1993]
- 0.64 mM for H2O2 (isoenzyme with optimum at pH 6.5); Brassica oleracea [Tayefi-Nasrabadi 2008b]
- 0.64 mM for H2O2 (second isoform, 25°C, pH 6.5); Brassica oleracea var. gongylodes [Tayefi-Nasrabadi 2008a]
- 0.67 mM for H2O2 (catalase activity, pH 8.5, 30°C); Bacillus sp. (in: Bacteria) [Ogawa 2004]
- 1 mM for H2O2 (first isoform, 25°C, pH 4.5); Brassica oleracea var. gongylodes [Tayefi-Nasrabadi 2008a]
- 1 mM for H2O2 (isoenzyme with optimum at pH 4.5); Brassica oleracea [Tayefi-Nasrabadi 2008b]
- 1.47 mM for H2O2 (peroxidase activity, pH 4.5, 30°C); Mycobacterium sp. [Ro 2003]
- 1.93 mM for H2O2; Zavarzinia compransoris [Nies 1982]
- 10 mM for H2O2 (isoenzyme HPII, pH 10.5); Escherichia coli [Meir 1985]
- 10 mM for H2O2 (pH 7.0, 60°C, mutant enzyme I313F); Mycothermus thermophilus [Karakus 2018]
- 10 mM for H2O2 (pH 7.0, 60°C, wild-type enzyme); Mycothermus thermophilus [Karakus 2018]
- 10.5 mM for H2O2 (wild-type, pH 7.5, 35°C); Vibrio vulnificus [Pei 2017]
- 100 mM for H2O2 (pH 7.0, 25°C); Oryza sativa [Ray 2012]
- 101 mM for H2O2 (pH 7.0, temperature not specified in the publication); Ureibacillus thermosphaericus [Jia 2017]
- 11 mM for H2O2 (pH 7.0, 60°C, mutant enzyme L321A); Mycothermus thermophilus [Karakus 2018]
- 11 mM for H2O2 (wild-type); Oryza sativa [Mondal 2008]
- 111 mM for H2O2; Listeria seeligeri [Switala 2002]
- 125 mM for H2O2; Saccharomyces cerevisiae [Switala 2002]
- 127 mM for H2O2; Helicobacter pylori [Switala 2002]
- 13 mM for H2O2 (isoform Cat-2); Neurospora crassa [Peraza 2002]
- 13.4 mM for H2O2 (isoenzyme with optimum at pH 10.0); Brassica oleracea [Tayefi-Nasrabadi 2008b]
- 13.4 mM for H2O2 (third isoform, 25°C, pH 10.0); Brassica oleracea var. gongylodes [Tayefi-Nasrabadi 2008a]
- 13.74 mM for H2O2 (recombinant wild-type enzyme, pH 7.0, 25°C); Bacillus anthracis [Rahi 2011]
- 152 mM for H2O2; Micrococcus luteus [Switala 2002]
- 154 mM for H2O2; Bordetella pertussis [Switala 2002]
- 158.8 mM for H2O2 (catalase from Penicillium piceum strain F-648); Talaromyces piceae [Eremin 2008]
- 16.2 mM for H2O2 (pH 7.0, 40°C); Vigna mungo [Kandukuri 2012]
- 17.2 mM for H2O2; Ruegeria pomeroyi DSS-3 [Jeoung 2007]
- 170 mM for H2O2 (pH 7.0, 25°C); Pyrobaculum calidifontis [Amo 2002]
- 1722 mM for H2O2 (enzyme immobilized on florisil); Bos taurus [Ozyilmaz 2007]
- 174 mM for H2O2; Brucella abortus [Switala 2002]
- 18.2 mM for H2O2 (isoenzyme HPII, pH 6.8); Escherichia coli [Meir 1985]
- 19.2 mM for H2O2; Candida tropicalis [Yamada 1982]
- 2 mM for H2O2 (isoenzyme I); Cytobacillus firmus [Hicks 1995]
- 20 mM for H2O2 (pH 7.0, 60°C, mutant enzyme E316F); Mycothermus thermophilus [Karakus 2018]
- 21.8 mM for H2O2 (pH 7.0, 25°C); Rhodospirillum rubrum [Lee 2007]
- 228 mM for H2O2; Serratia marcescens [Switala 2002]
- 24 mM for H2O2 (in 20 mM Tris-HCl buffer (pH 9.0), at 30°C); Oceanobacillus oncorhynchi [Calandrelli 2008]
- 25 mM for H2O2 (catalase activity); Kloeckera sp. [Mozaffar 1986]
- 27 mM for H2O2 (catalase activity, pH 7.0, 25°C); Escherichia coli [Varnado 2004]
- 27.73 mM for H2O2 (pH 7.0, 25°C, free enzyme); Aspergillus niger [Preety 2014]
- 279 mM for H2O2; Bacteroides fragilis [Switala 2002]
- 28.6 mM for H2O2 (free catalase, in 50 mM phosphate buffer pH 7.0, at 25°C); Bos taurus [Alptekin 2010]
- 3 mM for H2O2 (peroxidase activity, pH 7.0, 25°C); Escherichia coli [Varnado 2004]
- 3.5 mM for H2O2 (wild-type, pH 7.0, 23°C); Escherichia coli [Moore 2008b]
- 3.7 mM for H2O2 (catalase activity); Halobacterium salinarum [Brown-Petersen 1993]
- 3.7 mM for H2O2 (isoenzyme HPI); Escherichia coli [Meir 1985]
- 3.9 mM for H2O2; Escherichia coli [Claiborne 1979]
- 30.4 mM for H2O2 (25°C, pH 7.2); Rhodospirillum rubrum [Kang 2006]
- 31.42 mM for H2O2 (pH 7.0, 25°C, immobilized enzyme); Aspergillus niger [Preety 2014]
- 33 mM for H2O2 (pH 7.0, 60°C, mutant enzyme E316H); Mycothermus thermophilus [Karakus 2018]
- 33.3 mM for H2O2 (free enzyme); Bos taurus [Ozyilmaz 2007]
- 35.5 mM for H2O2 (pH 8.0, 70°C); Thermus brockianus [Thompson 2003]
- 36 mM for H2O2; Komagataella pastoris [Potapovich 2001]
- 36 mM for H2O2 (isoenzyme II); Cytobacillus firmus [Hicks 1995]
- 4 mM for H2O2 (mutant L189W/H225T); Oryza sativa [Mondal 2008]
- 40 mM for H2O2; Cereibacter sphaeroides [Terzenbach 1998]
- 40 mM for H2O2 (pH 7.0, 60°C, mutant enzyme H246W); Mycothermus thermophilus [Karakus 2018]
- 41.5 mM for H2O2 (in 50 mM potassium phosphate buffer (pH 7.0), at 4°C); Bacillus sp. (in: Bacteria) [Wang 2008]
- 42 mM for H2O2 (wild-type); Anopheles gambiae [DeJong 2007]
- 43.6 mM for H2O2 (in 50 mM potassium phosphate buffer (pH 7.0), at 25°C); Bacillus sp. (in: Bacteria) [Wang 2008]
- 465 mM for H2O2; Aspergillus niger [Switala 2002]
- 48 mM for H2O2 (pH 7.0, 30°C); Thermoascus aurantiacus [Wang 1998]
- 5.16 mM for H2O2 (pH 6.0, 25°C); Haloarcula marismortui [Ten-I 2007]
- 5.2 mM for H2O2 (mutant Y111A, pH 7.0, 23°C); Escherichia coli [Moore 2008b]
- 50 mM for H2O2; Beta vulgaris var. cicla [Dincer 2001]
- 50 mM for H2O2 (pH 7.0, 60°C, mutant enzyme I314F); Mycothermus thermophilus [Karakus 2018]
- 51.1 mM for H2O2 (pH 7.0, 60°C); Geobacillus sp. B1 [Jia 2016]
- 52.5 mM for H2O2; Bacillus subtilis [Shi 2008]
- 537 mM for H2O2; Proteus mirabilis [Switala 2002]
- 6.3 mM for H2O2 (catalase activity, pH 7.0, 30°C); Mycobacterium sp. [Ro 2003]
- 60 mM for H2O2; Halobacterium salinarum [Brown-Peterson 1995]
- 600 mM for H2O2 (pH 7.0, 60°C, mutant enzyme V536W); Mycothermus thermophilus [Karakus 2018]
- 61 mM for H2O2 (pH and temperature not specified in the publication); Gluconobacter oxydans [Yamaguchi 2011]
- 64 mM for H2O2; Escherichia coli [Switala 2002]
- 65 mM for H2O2; Pseudomonas syringae [Klotz 1995]
- 65.8 mM for H2O2 (mutant S2W); Anopheles gambiae [DeJong 2007]
- 67 mM for H2O2; Pseudomonas aeruginosa [Switala 2002]
- 67 mM for H2O2 (pH 7.0, 60°C, mutant enzyme V536A); Mycothermus thermophilus [Karakus 2018]
- 70 mM for H2O2; Capra capra [Chatterjee 1993]
- 75 mM for H2O2 (pH 7.0, 25°C); Psychrobacter piscatorii [Kimoto 2012]
- 75 mM for H2O2 (pH 7.0, 37°C); Xanthomonas campestris [Chauvatcharin 2003]
- 77 mM for H2O2; Xanthomonas campestris [Switala 2002]
- 78 mM for H2O2 (in 50 mM NaH2PO4-Na2HPO4 buffer (pH 7.0) at 20°C); Serratia marcescens [Zeng 2011]
- 80 mM for H2O2; Homo sapiens [Switala 2002]
- 83 mM for methanol (peroxidase activity); Kloeckera sp. [Mozaffar 1986]
- 9.48 mM for H2O2 (pH 7.0, 37°C); Pigmentiphaga sp. DL-8 [Dong 2015]
- 92 mM for H2O2; Pseudomonas syringae [Switala 2002]
- 93 mM for H2O2; Bos taurus [Switala 2002]
- 95.9 mM for H2O2 (catalase covalently immobilized onto Eupergit C, in 50 mM phosphate buffer pH 7.0, at 25°C); Bos taurus [Alptekin 2010]

kcat:
- 107000 s-1 for H2O2 (pH 7.0, 30°C); Thermoascus aurantiacus [Wang 1998]
- 11 s-1 for H2O2 (presence of 2,2'-azino-bis(3-ethylbenzthiazoline-6-sulfonic acid), pH 6.0); Escherichia coli [Moore 2008a]
- 11000 s-1 for H2O2 (wild-type, pH 7.0, 23°C); Escherichia coli [Moore 2008b]
- 125000 s-1 for H2O2 (isoform Cat-2); Neurospora crassa [Peraza 2002]
- 149000 s-1 for H2O2 (in 50 mM potassium phosphate buffer (pH 7.0), at 4°C); Bacillus sp. (in: Bacteria) [Wang 2008]
- 151 s-1 for H2O2 (presence of 2,2'-azino-bis(3-ethylbenzthiazoline-6-sulfonic acid), pH 4.0); Escherichia coli [Moore 2008a]
- 152000 s-1 for H2O2 (pH 7.0, 60°C, mutant enzyme H246W); Mycothermus thermophilus [Karakus 2018]
- 16300 s-1 for H2O2; Escherichia coli [Claiborne 1979]
- 175000 s-1 for H2O2 (in 50 mM potassium phosphate buffer (pH 7.0), at 25°C); Bacillus sp. (in: Bacteria) [Wang 2008]
- 18000 s-1 for H2O2 (catalase activity, pH 7.0, 22°C); Escherichia coli [Varnado 2004]
- 194000 s-1 for H2O2 (pH 7.0, 60°C, mutant enzyme I314F); Mycothermus thermophilus [Karakus 2018]
- 196000 s-1 for H2O2 (pH 7.0, 60°C, mutant enzyme E316F); Mycothermus thermophilus [Karakus 2018]
- 20 s-1 for H2O2 (presence of 2,2'-azino-bis(3-ethylbenzthiazoline-6-sulfonic acid), pH 5.5); Escherichia coli [Moore 2008a]
- 200 s-1 for H2O2 (pH 7.5, 30°C); Escherichia coli [Kamat 2011]
- 203410 s-1 for H2O2 (pH 7.0, 60°C, wild-type enzyme); Mycothermus thermophilus [Karakus 2018]
- 205000 s-1 for H2O2 (pH 7.0, 60°C, mutant enzyme I313F); Mycothermus thermophilus [Karakus 2018]
- 2140 s-1 for H2O2 (mutant Y111A, pH 7.0, 23°C); Escherichia coli [Moore 2008b]
- 217000 s-1 for H2O2; Capra capra [Chatterjee 1993]
- 23300 s-1 for H2O2; Zavarzinia compransoris [Nies 1982]
- 24 s-1 for H2O2 (presence of o-dianisidine, pH 4.0); Escherichia coli [Moore 2008a]
- 2402000 s-1 for H2O2 (pH 7.0, 60°C, mutant enzyme V536W); Mycothermus thermophilus [Karakus 2018]
- 255000 s-1 for H2O2 (pH 7.0, 37°C); Xanthomonas campestris [Chauvatcharin 2003]
- 26000 s-1 for H2O2 (peroxidase activity, pH 7.0, 22°C); Escherichia coli [Varnado 2004]
- 261000 s-1 for H2O2 (pH 7.0, 60°C, mutant enzyme E316H); Mycothermus thermophilus [Karakus 2018]
- 27 s-1 for H2O2 (presence of pyrogallol, pH 4.0); Escherichia coli [Moore 2008a]
- 274000 s-1 for H2O2 (pH 7.0, 60°C, mutant enzyme L321A); Mycothermus thermophilus [Karakus 2018]
- 2830000 s-1 for H2O2 (catalase from Penicillium piceum strain F-648 at the minimum degree of association (0.3 nM)); Talaromyces piceae [Eremin 2008]
- 29000 s-1 for H2O2 (pH 7.0, 25°C, per subunit); Pyrobaculum calidifontis [Amo 2002]
- 3000 s-1 for H2O2 (pH 6.0, 25°C); Haloarcula marismortui [Ten-I 2007]
- 360000 s-1 for H2O2 (pH 8.0, 70°C); Thermus brockianus [Thompson 2003]
- 37 s-1 for H2O2 (presence of o-dianisidine, pH 4.5); Escherichia coli [Moore 2008a]
- 44 s-1 for H2O2 (presence of pyrogallol, pH 4.5); Escherichia coli [Moore 2008a]
- 55 s-1 for H2O2 (presence of 2,2'-azino-bis(3-ethylbenzthiazoline-6-sulfonic acid), pH 5.0); Escherichia coli [Moore 2008a]
- 56 s-1 for H2O2 (presence of pyrogallol, pH 5.0); Escherichia coli [Moore 2008a]
- 58 s-1 for H2O2 (presence of o-dianisidine, pH 5.0); Escherichia coli [Moore 2008a]
- 62800 s-1 for H2O2 (pH and temperature not specified in the publication); Gluconobacter oxydans [Yamaguchi 2011]
- 64 s-1 for H2O2 (presence of pyrogallol, pH 5.5); Escherichia coli [Moore 2008a]
- 69 s-1 for H2O2 (presence of o-dianisidine, pH 5.5); Escherichia coli [Moore 2008a]
- 69 s-1 for H2O2 (presence of pyrogallol, pH 6.0); Escherichia coli [Moore 2008a]
- 71 s-1 for H2O2 (presence of o-dianisidine, pH 6.0); Escherichia coli [Moore 2008a]
- 80000 s-1 for H2O2 (pH 7.0, 25°C); Oryza sativa [Ray 2012]
- 850000 s-1 for H2O2; Komagataella pastoris [Potapovich 2001]
- 860500 s-1 for H2O2 (pH 7.0, 60°C, mutant enzyme V536A); Mycothermus thermophilus [Karakus 2018]
- 92 s-1 for H2O2 (presence of 2,2'-azino-bis(3-ethylbenzthiazoline-6-sulfonic acid), pH 4.5); Escherichia coli [Moore 2008a]

kcat/KM:
- 12900 mM-1 s-1 for H2O2 (pH 7.0, 60°C, mutant enzyme V536A); Mycothermus thermophilus [Karakus 2018]
- 160 mM-1 s-1 for H2O2 (catalase covalently immobilized onto Eupergit C, in 50 mM phosphate buffer pH 7.0, at 25°C); Bos taurus [Alptekin 2010]
- 20300 mM-1 s-1 for H2O2 (pH 7.0, 60°C, wild-type enzyme); Mycothermus thermophilus [Karakus 2018]
- 20500 mM-1 s-1 for H2O2 (pH 7.0, 60°C, mutant enzyme I313F); Mycothermus thermophilus [Karakus 2018]
- 21000 mM-1 s-1 for H2O2 (free catalase, in 50 mM phosphate buffer pH 7.0, at 25°C); Bos taurus [Alptekin 2010]
- 24 mM-1 s-1 for H2O2 (pH 7.5, 30°C); Escherichia coli [Kamat 2011]
- 24300 mM-1 s-1 for H2O2 (pH 7.0, 60°C, mutant enzyme L321A); Mycothermus thermophilus [Karakus 2018]
- 3800 mM-1 s-1 for H2O2 (pH 7.0, 60°C, mutant enzyme H246W); Mycothermus thermophilus [Karakus 2018]
- 3900 mM-1 s-1 for H2O2 (pH 7.0, 60°C, mutant enzyme I314F); Mycothermus thermophilus [Karakus 2018]
- 4000 mM-1 s-1 for H2O2 (pH 7.0, 60°C, mutant enzyme V536W); Mycothermus thermophilus [Karakus 2018]
- 7900 mM-1 s-1 for H2O2 (pH 7.0, 60°C, mutant enzyme E316H); Mycothermus thermophilus [Karakus 2018]
- 9800 mM-1 s-1 for H2O2 (pH 7.0, 60°C, mutant enzyme E316F); Mycothermus thermophilus [Karakus 2018]

Specific activity:
- activity in vivo; Sclerotiniaceae sp. [Fiedurek 2003]
- activity in vivo with different growth temperatures, intracellularly and extracellularly; Penicillium cyclopium [Fiedurek 2003]
- activity in vivo, intracellularly; Mortierella alpina [Fiedurek 2003]
- activity in vivo, intracellularly and extracellularly; Penicillium chrysogenum, Talaromyces islandicus, Pseudogymnoascus pannorum, Neonectria candida, Podila minutissima [Fiedurek 2003]
- enzyme activity at pH 7.0, 23°C, in nonionic micellar and reverse micellar systems, formed by mixing of Brij 30, Brij 35, cyclohexane, decaline, dodecane, n-heptane or isooctane, and water, overview; Bos taurus [Gebicka 2004]
- specific activity of 219,360 U/ml, pH 7.0, temperature not specified in the publication; Ureibacillus thermosphaericus [Jia 2017]
- 0.004 µmol/min/mg (peroxidase activity after 5 days of cell culture); Frankia sp. R43 [Tavares 2003]
- 0.016 µmol/min/mg (peroxidase activity after 10 days of cell culture); Frankia sp. R43 [Tavares 2003]
- 0.033 µmol/min/mg (pH 7.0, 60°C, mutant enzyme H246W); Mycothermus thermophilus [Karakus 2018]
- 0.085 µmol/min/mg (pH 7.0, 60°C, mutant enzyme V536W); Mycothermus thermophilus [Karakus 2018]
- 0.086 µmol/min/mg (peroxidase activity after 5 days of cell culture in presence of 0.1 mM paraquat); Frankia sp. R43 [Tavares 2003]
- 0.092 µmol/min/mg (pH 7.0, 60°C, mutant enzyme I314F); Mycothermus thermophilus [Karakus 2018]
- 0.107 µmol/min/mg (pH 7.0, 60°C, mutant enzyme L321A); Mycothermus thermophilus [Karakus 2018]
- 0.163 µmol/min/mg (pH 7.0, 60°C, mutant enzyme E316H); Mycothermus thermophilus [Karakus 2018]
- 0.164 µmol/min/mg (peroxidase activity after 10 days of cell culture in presence of 0.1 mM paraquat); Frankia sp. R43 [Tavares 2003]
- 0.173 µmol/min/mg (pH 7.0, 60°C, mutant enzyme E316F); Mycothermus thermophilus [Karakus 2018]
- 0.213 µmol/min/mg (pH 7.0, 60°C, wild-type enzyme); Mycothermus thermophilus [Karakus 2018]
- 0.232 µmol/min/mg (pH 7.0, 60°C, mutant enzyme I313F); Mycothermus thermophilus [Karakus 2018]
- 0.236 µmol/min/mg (pH 7.0, 60°C, mutant enzyme V536A); Mycothermus thermophilus [Karakus 2018]
- 0.94 µmol/min/mg (purified enzyme, peroxidase activity, mixed-type); Bacillus sp. (in: Bacteria) [Ogawa 2004]
- 1.5 µmol/min/mg (about, cell lysates of wild-type Caco-2 cells); Homo sapiens [Hoeflich 2003]
- 1017 µmol/min/mg; Ovis aries [Coban 2007]
- 10200 µmol/min/mg; Neurospora crassa [Jacob 1979a]
- 104.3 µmol/min/mg (peroxidase activity); Halobacterium salinarum [Brown-Petersen 1993]
- 109100 µmol/min/mg; Micrococcus luteus [Switala 2002]
- 1126 µmol/min/mg; Petroselinum crispum [Oztuerk 2007]
- 1134 µmol/min/mg (after 3.1fold purification, in 50 mM sodium phosphate buffer, pH 7.8, at 37°C); Paracoccidioides brasiliensis [Chagas 2010]
- 1145 µmol/min/mg (purified enzyme, catalase activity); Mycobacterium sp. [Ro 2003]
- 116100 µmol/min/mg; Saccharomyces cerevisiae [Switala 2002]
- 117 µmol/min/mg (partially purified TvC-I); Trigonopsis variabilis [Monti 2003]
- 120000 µmol/min/mg (half-maximal activity at 30 mM H2O2); Methanobrevibacter arboriphilus [Shima 2001]
- 121000 µmol/min/mg; Bos taurus [Sichak 1986]
- 1256 µmol/min/mg; Rhodospirillum rubrum [Kang 2006]
- 130 µmol/min/mg (isoform Cat-2, peroxidase activity with 3,3-diaminobenzidine); Neurospora crassa [Peraza 2002]
- 1300 µmol/min/mg (isoform Cat-2, peroxidase activity with guaiacol); Neurospora crassa [Peraza 2002]
- 139 µmol/min/mg (catalase activity after 5 days of cell culture in presence of 0.1 mM paraquat); Frankia sp. R43 [Tavares 2003]
- 14490 µmol/min/mg (crude extract, pH 7.0, at 20°C); Serratia marcescens [Zeng 2011]
- 145800 µmol/min/mg; Brucella abortus [Switala 2002]
- 1486 µmol/min/mg (catalatic activity); Escherichia coli [Claiborne 1979]
- 15.2 µmol/min/mg (peroxidatic activity); Escherichia coli [Claiborne 1979]
- 1600 µmol/min/mg (isoform Cat-2, peroxidase activity with o-dianisidine); Neurospora crassa [Peraza 2002]
- 160000 µmol/min/mg; Proteus mirabilis [Switala 2002]
- 18710 µmol/min/mg (recombinant wild-type enzyme, pH 7.0, 60°C); Mycothermus thermophilus [Yuzugullu 2013]
- 19700 µmol/min/mg (native enzyme, cell extract, pH 7.0, 25°C); Psychrobacter piscatorii [Kimoto 2012]
- 199600 µmol/min/mg (after 13.8fold purification, pH 7.0, at 20°C); Serratia marcescens [Zeng 2011]
- 20700 µmol/min/mg; Escherichia coli [Switala 2002]
- 21400 µmol/min/mg; Aspergillus niger [Switala 2002]
- 222000 µmol/min/mg (purified native enzyme, pH 7.0, 25°C); Psychrobacter piscatorii [Kimoto 2012]
- 225000 µmol/min/mg; Bordetella pertussis [Switala 2002]
- 234.8 µmol/min/mg (catalase activity after 10 days of cell culture in presence of 0.1 mM paraquat); Frankia sp. R43 [Tavares 2003]
- 23500 µmol/min/mg (91fold purified enzyme, at 70°C); Pyrobaculum calidifontis [Amo 2002]
- 25700 µmol/min/mg (purified native enzyme, pH 7.0, 40°C); Vigna mungo [Kandukuri 2012]
- 273800 µmol/min/mg; Homo sapiens [Switala 2002]
- 282000 µmol/min/mg; Kloeckera sp. [Mozaffar 1986]
- 3.5-4.5 µmol/min/mg (about, cell lysates of wild-type Y-1 cells); Mus musculus [Hoeflich 2003]
- 30000 µmol/min/mg (37°C, pH 5.0); Haliotis discus discus [Ekanayake 2008]
- 316 µmol/min/mg (crude extract, at 30°C); Oceanobacillus oncorhynchi [Calandrelli 2008]
- 3250 µmol/min/mg; Zavarzinia compransoris [Nies 1982]
- 34600 µmol/min/mg; Bacillus subtilis [Shi 2008]
- 35000 µmol/min/mg (after 110.7fold purification, at 30°C); Oceanobacillus oncorhynchi [Calandrelli 2008]
- 366.6 µmol/min/mg (crude extract, in 50 mM sodium phosphate buffer, pH 7.8, at 37°C); Paracoccidioides brasiliensis [Chagas 2010]
- 367 µmol/min/mg; Pseudomonas syringae [Klotz 1995]
- 37000 µmol/min/mg (pH 7.0, 37°C); Bacillus subtilis [Yu 2016]
- 37318 µmol/min/mg (pH 7.0, 25°C); Acinetobacter sp. YS0810 [Fu 2014]
- 38330 µmol/min/mg; Capra capra [Chatterjee 1993]
- 395000 µmol/min/mg; Vibrio rumoiensis [Yumoto 2000]
- 39960 µmol/min/mg (pH 7.0, 25°C); Rhodospirillum rubrum [Lee 2007]
- 4 µmol/min/mg (mutant H82N, pH 7.0, 60°C); Mycothermus thermophilus [Yuzugullu 2013]
- 4000 µmol/min/mg (isoenzyme I); Cytobacillus firmus [Hicks 1995]
- 40526 µmol/min/mg (pH 7.0, 60°C); Geobacillus sp. B1 [Jia 2016]
- 43.2 µmol/min/mg (catalase activity); Halobacterium salinarum [Brown-Petersen 1993]
- 444.4 µmol/min/mg (60°C, pH 7.0); Mycothermus thermophilus [Sutay Kocabas 2008]
- 470 µmol/min/mg (isoform Cat-2, peroxidase activity with ascorbate); Neurospora crassa [Peraza 2002]
- 500000 µmol/min/mg (purified enzyme); Klebsiella pneumoniae [Mizobuchi 2003]
- 5320 µmol/min/mg (purified enzyme); Thermus brockianus [Thompson 2003]
- 53400 µmol/min/mg; Homo sapiens [Shi 2007]
- 55000 µmol/min/mg (purified TvC-II); Trigonopsis variabilis [Monti 2003]
- 55000 µmol/min/mg (purified enzyme, catalase activity, mixed-type); Bacillus sp. (in: Bacteria) [Ogawa 2004]
- 55930 µmol/min/mg; Cereibacter sphaeroides [Terzenbach 1998]
- 560 µmol/min/mg; Gallus gallus [Coban 2007]
- 56950 µmol/min/mg; Beta vulgaris var. cicla [Dincer 2001]
- 6 µmol/min/mg (about, cell lysates of Caco-2 cells recombinantly overexpressing IGFBP-2); Homo sapiens [Hoeflich 2003]
- 61400 µmol/min/mg; Helicobacter pylori [Switala 2002]
- 61500 µmol/min/mg; Methanosarcina barkeri [Shima 1999]
- 6400 µmol/min/mg (purified enzyme, pH 6,5, 37°C); Bifidobacterium asteroides [Hayashi 2013]
- 6422 µmol/min/mg; Halobacterium salinarum [Brown-Peterson 1995]
- 65 µmol/min/mg (mutant V123F, pH 7.0, 60°C); Mycothermus thermophilus [Yuzugullu 2013]
- 690000 µmol/min/mg (pH 7.0, 37°C); Pigmentiphaga sp. DL-8 [Dong 2015]
- 69100 µmol/min/mg; Bacteroides fragilis [Switala 2002]
- 71800 µmol/min/mg; Pseudomonas aeruginosa [Switala 2002]
- 73440 µmol/min/mg; Canis lupus familiaris [Nakamura 2000]
- 74.14 µmol/min/mg (catalase activity after 10 days of cell culture); Frankia sp. R43 [Tavares 2003]
- 741 µmol/min/mg; Aspergillus nidulans [Calera 2000]
- 75000 µmol/min/mg (isoenzyme II); Cytobacillus firmus [Hicks 1995]
- 77.5 µmol/min/mg (about, cell lysates of wild-type and recombinantly IGFBP-2-overexpressing 293 cells); Homo sapiens [Hoeflich 2003]
- 8 µmol/min/mg (about, cell lysates of Y-1 cells recombinantly overexpressing IGFBP-2); Mus musculus [Hoeflich 2003]
- 8.76 µmol/min/mg (catalase activity after 5 days of cell culture); Frankia sp. R43 [Tavares 2003]

References:
[Peraza 2002] Peraza, L.; Hansberg, W. Neurospora crassa catalases, singlet oxygen and cell differentiation (2002), Biol. Chem., 383, 569-575.
[Potapovich 2001] Potapovich, M.V.; Eryomin, A.N.; Artzukevich, I.M.; Chernikevich, I.P.; Metelitza, D.I. Isolation, purification, and characterization of catalase from the methylotrophic yeast Pichia pastoris (2001), Biochemistry (Moscow), 66, 646-657.
[Shima 2001] Shima, S.; Sordel-Klippert, M.; Brioukhanov, A.; Netruspv, A.; Lindner, D.; Thauer, R.K. Characterization of a heme-dependent catalase from Methanobrevibacter arboriphilus (2001), Appl. Environ. Microbiol., 67, 3041-3045.
[Dincer 2001] Dincer, A.; Aydemir, T. Purification and characterization of catalase from chard (Beta vulgaris var. cicla) (2001), J. Enzyme Inhib., 16, 165-175.
[Nakamura 2000] Nakamura, K.; Watanabe, M.; Sasaki, Y.; Ikeda, T. Purification and characterization of liver catalase in acatalasemic beagle dog: comparison with normal dog liver catalase (2000), Int. J. Biochem. Cell Biol., 32, 89-98.
[Calera 2000] Calera, J.A.; Sanchez-Weatherby, J.; Lopez-Medrano, R.; Leal, F. Distinctive properties of the catalase B of Aspergillus nidulans (2000), FEBS Lett., 475, 117-120.
[Yumoto 2000] Yumoto, I.; Ichihashi, D.; Iwata, H.; Istokovics, A.; Ichise, N.; Matsuyama, H.; Okuyama, H.; Kawasaki, K. Purification and characterization of a catalase from the facultatively psychrophilic bacterium Vibrio rumoiensis S-1T exhibiting high catalyse activity (2000), J. Bacteriol., 182, 1903-1909.
[Shima 1999] Shima, S.; Netrusov, A.; Sordel, M.; Wicke, M.; Hartmann, G.C.; Thauer, R.K. Purification, characterization, and primary structure of a monofunctional catalase from Methanosarcina barkeri (1999), Arch. Microbiol., 171, 317-323.
[Terzenbach 1998] Terzenbach, D.P.; Blaut, M. Purification and characterization of a catalase from the nonsulfur phototrophic bacterium Rhodobacter sphaeroides ATH 2.4.1 and its role in the oxidative stress response (1998), Arch. Microbiol., 169, 503-508.
[Brown-Peterson 1995] Brown-Peterson, N.J.; Salin, M.L. Purification and characterization of a mesohalic catalase from the halophilic bacterium Halobacterium halobium (1995), J. Bacteriol., 177, 378-384.
[Hicks 1995] Hicks, D.B. Purification of three catalase isoenzymes from facultatively alkaliphilic Bacillus firmus OF4 (1995), Biochim. Biophys. Acta, 1229, 347-355.
[Klotz 1995] Klotz, M.G.; Kim, Y.C.; Katsuwon, J. Cloning, characterization and phenotypic expression in Escherichia coli of catF, which encodes the catalytic subunit of catalyse isozyme CatF of Pseudomonas syringae (1995), Appl. Microbiol. Biotechnol., 43, 656-666.
[Chatterjee 1993] Chatterjee, U.; Sanwal, G.G. Purification and characterization of catalase from goat (Capra capra) lung (1993), Mol. Cell. Biochem., 126, 125-133.
[Brown-Petersen 1993] Brown-Petersen, N.J.; Salin, M.L. Purification of a catalase-peroxidase from Halobacterium halobium: Characterization of some unique properties of the halophilic enzyme (1993), J. Bacteriol., 175, 4197-4202.
[Mozaffar 1986] Mozaffar, S.; Ueda, M.; Kitatsuji, K.; Shimizu, S.; Osumi, M.; Tanaka, A. Properties of catalase purified from a methanol-grown yeast, Kloeckera sp. 2201 (1986), Eur. J. Biochem., 155, 527-531.
[Sichak 1986] Sichak, S.P.; Dounce, A.L. Analysis of the peroxidatic mode of action of catalase (1986), Arch. Biochem. Biophys., 249, 286-295.
[Meir 1985] Meir, E.; Yagil, E. Further characterization of the two catalses Escherichia coli (1985), Curr. Microbiol., 12, 315-320.
[Yamada 1982] Yamada, T.; Tanaka, A.; Fukui, S. Properties of catalase purified from whole cells and peroxisomes of n-alkane-grown Candida tropicalis (1982), Eur. J. Biochem., 125, 517-521.
[Nies 1982] Nies, D.; Schlegel, H.G. Catalase form Comamonas compransoris (1982), J. Gen. Appl. Microbiol., 28, 311-319.
[Claiborne 1979] Claiborne, A.; Fridovich, I. Purification of the o-dianisidine peroxidase from Escherichia coli B: Physicochemical characterization and analysis of its dual catalatic and peroxidatic activities (1979), J. Biol. Chem., 254, 4245-4252.
[Jacob 1979a] Jacob, G.S.; Orme-Johnson, W.H. Catalase of Neurospora crassa. 1. Induction, purification, and physical properties (1979), Biochemistry, 18, 2967-2974.
[Switala 2002] Switala, J.; Loewen, P.C. Diversity of properties among catalases (2002), Arch. Biochem. Biophys., 401, 145-154.
[Fiedurek 2003] Fiedurek, J.; Gromada, A.; Slomka, A.; Kornilowicz-Kowalska, T.; Kurek, E.; Melke, J. Catalase activity in arctic microfungi grown at different temperatures (2003), Acta Biol. Hung., 54, 105-112.
[Varnado 2004] Varnado, C.L.; Hertwig, K.M.; Thomas, R.; Roberts, J.K.; Goodwin, D.C. Properties of a novel periplasmic catalase-peroxidase from Escherichia coli O157:H7 (2004), Arch. Biochem. Biophys., 421, 166-174.
[Ogawa 2004] Ogawa, J.; Sulistyaningdyah, W.T.; Li, Q.S.; Tanaka, H.; Xie, S.X.; Kano, K.; Ikeda, T.; Shimizu, S. Two extracellular proteins with alkaline peroxidase activity, a novel cytochrome c and a catalase-peroxidase, from Bacillus sp. No.13 (2004), Biochim. Biophys. Acta, 1699, 65-75.
[Thompson 2003] Thompson, V.S.; Schaller, K.D.; Apel, W.A. Purification and characterization of a novel thermo-alkali-stable catalase from Thermus brockianus (2003), Biotechnol. Prog., 19, 1292-1299.
[Chauvatcharin 2003] Chauvatcharin, N.; Vattanaviboon, P.; Switala, J.; Loewen, P.C.; Mongkolsuk, S. Cloning and characterization of katA, encoding the major monofunctional catalase from Xanthomonas campestris pv. phaseoli and characterization of the encoded catalase KatA (2003), Curr. Microbiol., 46, 83-87.
[Monti 2003] Monti, D.; Baldaro, E.; Riva, S. Separation and characterization of two catalase activities isolated from the yeast Trigonopsis variabilis (2003), Enzyme Microb. Technol., 32, 596-605.
[Ro 2003] Ro, Y.T.; Lee, H.I.; Kim, E.J.; Koo, J.H.; Kim, E.; Kim, Y.M. Purification, characterization, and physiological response of a catalase-peroxidase in Mycobacterium sp. strain JC1 DSM 3803 grown on methanol (2003), FEMS Microbiol. Lett., 226, 397-403.
[Hoeflich 2003] Hoeflich, A.; Fettscher, O.; Preta, G.; Lahm, H.; Kolb, H.J.; Wolf, E.; Weber, M.M. Increased activity of catalase in tumor cells overexpressing IGFBP-2 (2003), Horm. Metab. Res., 35, 816-821.
[Amo 2002] Amo, T.; Atomi, H.; Imanaka, T. Unique presence of a manganese catalase in a hyperthermophilic archaeon, Pyrobaculum calidifontis VA1 (2002), J. Bacteriol., 184, 3305-3312.
[Mizobuchi 2003] Mizobuchi, N.; Yokoigawa, K.; Harumoto, T.; Fujisawa, H.; Takagi, Y. Catalase is the bacteria-derived detoxifying substance against Paramecia-killing toxin in wheat grass powder infusion (2003), J. Eukaryot. Microbiol., 50, 299-303.
[Tavares 2003] Tavares, F.; Bernardo, L.; Sellstedt, A. Identification and expression studies of a catalase and a bifunctional catalase-peroxidase in Frankia strain R43 (2003), Plant Soil, 254, 75-81.
[Gebicka 2004] Gebicka, L.; Jurgas-Grudzinska, M. Activity and stability of catalase in nonionic micellar and reverse micellar systems (2004), Z. Naturforsch. C, 59, 887-891.
[Kang 2006] Kang, Y.S.; Lee, D.H.; Yoon, B.J.; Oh, D.C. Purification and characterization of a catalase from photosynthetic bacterium Rhodospirillum rubrum S1 grown under anaerobic conditions (2006), J. Microbiol., 44, 185-191.
[Ten-I 2007] Ten-I, T.; Kumasaka, T.; Higuchi, W.; Tanaka, S.; Yoshimatsu, K.; Fujiwara, T.; Sato, T. Expression, purification, crystallization and preliminary X-ray analysis of the Met244Ala variant of catalase-peroxidase (KatG) from the haloarchaeon Haloarcula marismortui (2007), Acta Crystallogr. Sect. F, 63, 940-943.
[Tayefi-Nasrabadi 2008a] Tayefi-Nasrabadi, H. Catalytic properties of three catalases from kohlrabi (Brassica oleracea gongylodes) (2008), Afr. J. Biotechnol., 7, 472-475.
[Sutay Kocabas 2008] Sutay Kocabas, D.; Bakir, U.; Phillips, S.E.; McPherson, M.J.; Ogel, Z.B. Purification, characterization, and identification of a novel bifunctional catalase-phenol oxidase from Scytalidium thermophilum (2008), Appl. Microbiol. Biotechnol., 79, 407-415.
[Coban 2007] Coban, A.; Ciftci, M.; Ozdemir, H.; Altikat, S. Purification and characterization of catalase enzymes from chicken liver and sheep erythrocytes (2007), Asian J. Chem., 19, 3941-3953.
[Moore 2008a] Moore, R.L.; Powell, L.J.; Goodwin, D.C. The kinetic properties producing the perfunctory pH profiles of catalase-peroxidases (2008), Biochim. Biophys. Acta, 1784, 900-907.
[Shi 2008] Shi, X.; Feng, M.; Zhao, Y.; Guo, X.; Zhou, P. Overexpression, purification and characterization of a recombinant secretary catalase from Bacillus subtilis (2008), Biotechnol. Lett., 30, 181-186.
[Mondal 2008] Mondal, P.; Ray, M.; Kar, M.; Sabat, S.C. Molecular identification and properties of a light-insensitive rice catalase-B expressed in E. coli (2008), Biotechnol. Lett., 30, 563-568.
[Ekanayake 2008] Ekanayake, P.M.; De Zoysa, M.; Kang, H.S.; Wan, Q.; Jee, Y.; Lee, Y.H.; Kim, S.J.; Lee, J. Cloning, characterization and tissue expression of disk abalone (Haliotis discus discus) catalase (2008), Fish Shellfish Immunol., 24, 267-278.
[Ozyilmaz 2007] Ozyilmaz, G.; Tukel, S.S.; Alptekin, O. Kinetic properties and storage stability of catalase immobilized on to florisil (2007), Indian J. Biochem. Biophys., 44, 38-43.
[Moore 2008b] Moore, R.L.; Cook, C.O.; Williams, R.; Goodwin, D.C. Substitution of strictly conserved Y111 in catalase-peroxidases: Impact of remote interdomain contacts on active site structure and catalytic performance (2008), J. Inorg. Biochem., 102, 1819-1824.
[Lee 2007] Lee, D.H.; Oh, D.C.; Oh, Y.S.; Malinverni, J.C.; Kukor, J.J.; Kahng, H.Y. Cloning and characterization of monofunctional catalase from photosynthetic bacterium Rhodospirillum rubrum S1 (2007), J. Microbiol. Biotechnol., 17, 1460-1468.
[Oztuerk 2007] Oztuerk, L.; Buelbuel, M.; Elmastas, M.; Ciftci, M. Purification and some kinetic properties of catalase from parsley (Petroselinum hortense Hoffm., Apiaceae) leaves (2007), Prep. Biochem. Biotechnol., 37, 229-238.
[DeJong 2007] DeJong, R.J.; Miller, L.M.; Molina-Cruz, A.; Gupta, L.; Kumar, S.; Barillas-Mury, C. Reactive oxygen species detoxification by catalase is a major determinant of fecundity in the mosquito Anopheles gambiae (2007), Proc. Natl. Acad. Sci. USA, 104, 2121-2126.
[Shi 2007] Shi, X.L.; Feng, M.Q.; Shi, J.; Shi, Z.H.; Zhong, J.; Zhou, P. High-level expression and purification of recombinant human catalase in Pichia pastoris (2007), Protein Expr. Purif., 54, 24-29.
[Eremin 2008] Eremin, A.; Moroz, I.; Mikhailova, R. Use of cadmium hydroxide gel for isolation of extracellular catalases from Penicillium piceum and characterization of purified enzymes (2008), Appl. Biochem. Microbiol., 44, 590-599.
[Wang 2008] Wang, W.; Sun, M.; Liu, W.; Zhang, B. Purification and characterization of a psychrophilic catalase from Antarctic Bacillus (2008), Can. J. Microbiol., 54, 823-828.
[Tayefi-Nasrabadi 2008b] Tayefi-Nasrabadi, H. Some biochemical properties of catalase from kohlrabi (Brassica oleracea gongylodes) (2008), J. Biol. Sci., 8, 649-653.
[Jeoung 2007] Jeoung, J.H.; Pippig, D.A.; Martins, B.M.; Wagener, N.; Dobbek, H. HTHP: a novel class of hexameric, tyrosine-coordinated heme proteins (2007), J. Mol. Biol., 368, 1122-1131.
[Kertulis-Tartar 2009] Kertulis-Tartar, G.M.; Rathinasabapathi, B.; Ma, L.Q. Characterization of glutathione reductase and catalase in the fronds of two Pteris ferns upon arsenic exposure (2009), Plant Physiol. Biochem., 47, 960-965.
[Calandrelli 2008] Calandrelli, V.; Gambacorta, A.; Romano, I.; Carratore, V.; Lama, L. A novel thermo-alkali stable catalase-peroxidase from Oceanobacillus oncorhynchi subsp. incaldaniensis: Purification and characterization (2008), World J. Microbiol. Biotechnol., 24, 2269-2275.
[Zeng 2011] Zeng, H.W.; Cai, Y.J.; Liao, X.R.; Zhang, F.; Zhang, D.B. Production, characterization, cloning and sequence analysis of a monofunctional catalase from Serratia marcescens SYBC08 (2011), J. Basic Microbiol., 51, 205-214.
[Chagas 2010] Chagas, R.F.; Bailao, A.M.; Fernandes, K.F.; Winters, M.S.; Pereira, M.; Soares, C.M. Purification of Paracoccidioides brasiliensis catalase P: subsequent kinetic and stability studies (2010), J. Biochem., 147, 345-351.
[Yamaguchi 2011] Yamaguchi, H.; Sugiyama, K.; Hosoya, M.; Takahashi, S.; Nakayama, T. Gene cloning and biochemical characterization of a catalase from Gluconobacter oxydans (2011), J. Biosci. Bioeng., 111, 522-527.
[Alptekin 2010] Alptekin, O.; Tuekel, S.; Yildirim, D.; Alagoez, D. Immobilization of catalase onto Eupergit C and its characterization (2010), J. Mol. Catal. B, 64, 177-183.
[Yuzugullu 2013] Yuzugullu, Y.; Trinh, C.H.; Fairhurst, L.; Ogel, Z.B.; McPherson, M.J.; Pearson, A.R. Investigating the active centre of the Scytalidium thermophilum catalase (2013), Acta Crystallogr. Sect. D, 69, 369-375.
[Preety 2014] Preety, S.C.; Hooda, V. Immobilization and kinetics of catalase on calcium carbonate nanoparticles attached epoxy support (2014), Appl. Biochem. Biotechnol., 172, 115-130.
[Rahi 2011] Rahi, A.; Rehan, M.; Garg, R.; Tripathi, D.; Lynn, A.M.; Bhatnagar, R. Enzymatic characterization of catalase from Bacillus anthracis and prediction of critical residues using information theoretic measure of relative entropy (2011), Biochem. Biophys. Res. Commun., 411, 88-95.
[Hilbers 2013] Hilbers, F.; von der Hocht, I.; Ludwig, B.; Michel, H. True wild type and recombinant wild type cytochrome c oxidase from Paracoccus denitrificans show a 20-fold difference in their catalase activity (2013), Biochim. Biophys. Acta, 1827, 319-327.
[Kimoto 2012] Kimoto, H.; Yoshimune, K.; Matsuyma, H.; Yumoto, I. Characterization of catalase from psychrotolerant Psychrobacter piscatorii T-3 exhibiting high catalase activity (2012), Int. J. Mol. Sci., 13, 1733-1746.
[Ray 2012] Ray, M.; Mishra, P.; Das, P.; Sabat, S.C. Expression and purification of soluble bio-active rice plant catalase-A from recombinant Escherichia coli (2012), J. Biotechnol., 157, 12-19.
[Kandukuri 2012] Kandukuri, S.S.; Noor, A.; Ranjini, S.S.; Vijayalakshmi, M.A. Purification and characterization of catalase from sprouted black gram (Vigna mungo) seeds (2012), J. Chromatogr. B, 889-890, 50-54.
[Hayashi 2013] Hayashi, K.; Maekawa, I.; Tanaka, K.; Ijyuin, S.; Shiwa, Y.; Suzuki, I.; Niimura, Y.; Kawasaki, S. Purification and characterization of oxygen-inducible haem catalase from oxygen-tolerant Bifidobacterium asteroides (2013), Microbiology, 159, 89-95.
[Cantemir 2013] Cantemir, A.; Raducan, A.; Puiu, M.; Oancea, D. Kinetics of thermal inactivation of catalase in the presence of additives (2013), Process Biochem., 48, 471-477.
[Kamat 2011] Kamat, S.S.; Holmes-Hampton, G.P.; Bagaria, A.; Kumaran, D.; Tichy, S.E.; Gheyi, T.; Zheng, X.; Bain, K.; Groshong, C.; Emtage, S.; Sauder, J.M.; Burley, S.K.; Swaminathan, S.; Lindahl, P.A.; Raushel, F.M. The catalase activity of diiron adenine deaminase (2011), Protein Sci., 20, 2080-2094.
[Pei 2017] Pei, J.; Wang, H.; Wu, L.; Xia, S.; Xu, C.; Zheng, B.; Li, T.; Jiang, Y. Biochemical characterization of a catalase from Vibrio vulnificus, a pathogen that causes gastroenteritis (2017), Acta Biochim. Pol., 64, 543-549 .
[Fu 2014] Fu, X.; Wang, W.; Hao, J.; Zhu, X.; Sun, M. Purification and characterization of catalase from marine bacterium Acinetobacter sp. YS0810 (2014), BioMed Res. Int., 2014, 409626 .
[Jia 2016] Jia, X.; Chen, J.; Lin, C.; Lin, X. Cloning, expression, and characterization of a novel thermophilic monofunctional catalase from Geobacillus sp. CHB1 (2016), BioMed Res. Int., 2016, 7535604 .
[Yu 2016] Yu, Z.; Zheng, H.; Zhao, X.; Li, S.; Xu, J.; Song, H. High level extracellular production of a recombinant alkaline catalase in E. coli BL21 under ethanol stress and its application in hydrogen peroxide removal after cotton fabrics bleaching (2016), Biores. Technol., 214, 303-310 .
[Jia 2017] Jia, X.; Lin, X.; Tian, Y.; Chen, J.; You, M. High production, purification, biochemical characterization and gene analysis of a novel catalase from the thermophilic bacterium Ureibacillus thermosphaericus FZSF03 (2017), Int. J. Biol. Macromol., 103, 89-98 .
[Wang 1998] Wang, H.; Tokusige, Y.; Shinoyama, H.; Fujii, T.; Urakami, T. Purification and characterization of a thermostable catalase from culture broth of Thermoascus aurantiacus (1998), J. Ferment. Bioeng., 85, 169-173 .
[Dong 2015] Dong, W.; Hou, Y.; Li, S.; Wang, F.; Zhou, J.; Li, Z.; Wang, Y.; Huang, F.; Fu, L.; Huang, Y.; Cui, Z. Purification, cloning, expression, and biochemical characterization of a monofunctional catalase, KatP, from Pigmentiphaga sp. DL-8 (2015), Protein Expr. Purif., 108, 54-61 .
[Karakus 2018] Karakus, Y.; Goc, G.; Balci, S.; Yorke, B.; Trinh, C.; McPherson, M.; Pearson, A. Identification of the site of oxidase substrate binding in Scytalidium thermophilum catalase (2018), Acta Crystallogr. Sect. D, 74, 979-985 .